Pathway: tricarboxylic acid cycle
Organism: Brucella canis (strain ATCC 23365 / NCTC 10854 / RM-666)

Class: Carbohydrate metabolism

Sub-pathway: succinate from succinyl-CoA (ligase route)
Step 1 of 1: Succinate--CoA ligase [ADP-forming] subunit beta, gene sucC (BCAN_A1970), UniProt A9M8R2, EC 6.2.1.5
  succinyl-CoA + ADP + phosphate => succinate + ATP + CoA [RHEA:17661]
  succinyl-CoA + GDP + phosphate => GTP + succinate + CoA [RHEA:22120]
  Cofactors: Mg(2+)
  Evidence for the pathway: by sequence model
